L-asparagine biosynthesis in Haemophilus influenzae (strain 86-028NP)

Class: Amino-acid biosynthesis

Sub-pathway: L-asparagine from L-aspartate (ammonia route)
Step 1 of 1: Aspartate--ammonia ligase, gene asnA (NTHI0692), UniProt Q4QMY5, EC 6.3.1.1
  L-aspartate + NH4(+) + ATP = L-asparagine + AMP + diphosphate + H(+) [RHEA:11372]
  Location: Cytoplasm
  Evidence for the pathway: by sequence model
